MNXR180796: phospholipid: diacylglycerol acyltransferase (18:1(9Z))

Reaction: 1,2-Diacyl-sn-glycerol (1-hexadecanoyl,2-(9Z)-octadecenoyl, 16:0/18:1(9Z)) (MNXM145574) + 1-(11Z)-octadecenoyl,2-(9Z)-octadecenoyl-sn-glycerol 3-phosphate (MNXM145677) = Triacylglycerol (16:0/18:1(9Z)/18:1(9Z)) (MNXM728557) + 1-octadec-11-enoyl-sn-glycerol 3-phosphate (MNXM732146)
Not balanced or not checked.
Compounds:
- 1,2-Diacyl-sn-glycerol (1-hexadecanoyl,2-(9Z)-octadecenoyl, 16:0/18:1(9Z)) (MNXM145574; biggM:12dgr1601819Z)
- 1-(11Z)-octadecenoyl,2-(9Z)-octadecenoyl-sn-glycerol 3-phosphate (MNXM145677; biggM:pa18111Z1819Z)
- Triacylglycerol (16:0/18:1(9Z)/18:1(9Z)) (MNXM728557; seedM:cpd30572)
- 1-octadec-11-enoyl-sn-glycerol 3-phosphate (MNXM732146; seedM:cpd15328)

The same reaction in each source database:
- ModelSEED rxn35037 (phospholipid: diacylglycerol acyltransferase (18:1(9Z)); R_PLDAGAT1601819Z1819Z3): 1,2-Diacyl-sn-glycerol (1-hexadecanoyl,2-(9Z)-octadecenoyl, 16:0/18:1(9Z)) + 1-(11Z)-octadecenoyl,2-(9Z)-octadecenoyl-sn-glycerol 3-phosphate = 1-octadec-11-enoyl-sn-glycerol 3-phosphate + Triacylglycerol (16:0/18:1(9Z)/18:1(9Z))
